Calvin cycle in Prosthecochloris aestuarii (strain DSM 271 / SK 413)

Class: Carbohydrate biosynthesis

Member: Fructose-1,6-bisphosphatase class 1, gene fbp (Paes_1674), UniProt B4S3F3, EC 3.1.3.11
  beta-D-fructose 1,6-bisphosphate + H2O = beta-D-fructose 6-phosphate + phosphate [RHEA:11064]
  Cofactors: Mg(2+)
  Location: Cytoplasm
  Evidence for the pathway: by sequence model
